# Mutation-inactivated CDH1 to beta-catenin signaling pathway
KEGG network element N00258, Homo sapiens
Type: Variant

Definition:
CDH1* // CTNNB1 -> TCF/LEF => (MYC,CCND1)

Steps:
(1) CDH1* has lost its interaction with CTNNB1.
(2) CTNNB1 activates TCF/LEF (TCF7, TCF7L1, TCF7L2, LEF1).
(3) TCF/LEF induces expression of (MYC,CCND1).

Variants:
999v2 (CDH1*)  CDH1 mutation

Genes:
CDH1; cadherin 1 (GeneID 999)
CTNNB1; catenin beta 1 (GeneID 1499)
TCF7; transcription factor 7 (GeneID 6932)
TCF7L1; transcription factor 7 like 1 (GeneID 83439)
TCF7L2; transcription factor 7 like 2 (GeneID 6934)
LEF1; lymphoid enhancer binding factor 1 (GeneID 51176)
MYC; MYC proto-oncogene, bHLH transcription factor (GeneID 4609)
CCND1; cyclin D1 (GeneID 595)

Network maps:
Gastric cancer (nt06261)
WNT signaling (cancer) (nt06215)

Pathways:
Gastric cancer (hsa05226)

Diseases:
Gastric cancer (H00018)

References:
Stock M and Otto F. Gene deregulation in gastric cancer. Gene 360:1-19 (2005) doi:10.1016/j.gene.2005.06.026
